MNXR150556: malonyl-[acyl-carrier protein] O-methyltransferase

Reaction: S-adenosyl-L-homocysteine (MNXM1102167) + malonyl-pantetheine-4-phosphorylserine methyl ester residue (MNXM728993) = S-adenosyl-L-methionine (MNXM1363767) + a malonyl-[acp] (MNXM731939)
Mass and charge balanced.
EC numbers: 2.1.1.197 (malonyl-[acyl-carrier protein] O-methyltransferase)

The same reaction in each source database:
- MetaCyc RXN-11475: S-adenosyl-L-methionine + a malonyl-[acp] => a malonyl-[acp] methyl ester + S-adenosyl-L-homocysteine
